salicylate glucosides biosynthesis IV (MetaCyc pathway)

2 reactions in ModelSEED biochemistry, ordered through shared intermediates.

1. SALC + UDP-GLUCOSE => UDP + H+ + 2-O-beta-glucopyranosylsalicylic acid
  RXN-11658.c, rxn22026; EC 2.4.1.-; dG'0 -19.1 +/- 0.4 kcal/mol (eQuilibrator)
2. UDP-glucose + SALC => UDP + H+ + 2-O-beta-glucopyranosylsalicylic acid
  RXN-11658.c.metaexp.CPD-12575, rxn37086; EC 2.4.1.-; dG'0 -18.4 +/- 0.5 kcal/mol (eQuilibrator)

Classes: Salicylate Biosynthesis; Aromatic Compound Biosynthesis

Contained in: salicylate glucosides biosynthesis I